ino80e (ZFIN:ZDB-GENE-040426-1818)
Organism: Danio rerio
Type: Gene Ontology causal activity model

Annotated activities:
- ino80e has no recorded molecular function [no data found: GO_REF:0000015]
- ino80e acts causally upstream of or within brain development [mutant phenotype: PMID 22566537]